alkanal monooxygenase (FMN-linked) (EC 1.14.14.3): catalytic mechanism

In the bioluminescence reaction catalysed by bacterial luciferase, a flavin-dependent monooxygenase, reduced riboflavin 5' -phosphate (FMNH2) and a long-chain aliphatic aldehyde are oxidised by molecular oxygen to produce FMN, water, aliphatic carboxylic acid, and visible light with an overall quantum yield of about 0.12. It is intriguing that bacterial luciferase is unique among all known flavin-dependent monooxygenases in catalysing a light-emitting reaction. Vibrio harveyi luciferase is an alpha-beta heterodimer, the proposed earlier to be at a cleft in the alpha subunit.
Reference protein: Alkanal monooxygenase alpha chain, luxA (P07740) of Vibrio harveyi (Beneckea harveyi); Alkanal monooxygenase beta chain, luxB (P07739) of Vibrio harveyi (Beneckea harveyi)
Reaction: dioxygen (CHEBI:15379) + long-chain fatty aldehyde (CHEBI:17176) + FMNH2(2-) (CHEBI:57618) => photon (CHEBI:30212) + water (CHEBI:15377) + long-chain fatty acid anion (CHEBI:57560) + 2 hydron (CHEBI:15378) + FMN(3-) (CHEBI:58210)

Mechanism proposal 1 (rating 3 of 3): This follows initially a similar reaction as the other proposals where following a double bond rearrangement of FMNH2 and the production if a radical the addition of dioxygen to flavin produces an intermediate which can then nucleophilically attack the aldehyde substrate. The flavin C(4a)-peroxyhemiacetal formed will decomposes producing a dioxirane intermediate and the excited state C(4a)-hydroxyflavin intermediate which will decay to its ground state and emit blue-green light. The intermediate will then undergo an intramolecular elimination which will result in the release of water and produce the final product of FMN.
Step 1. FMNH2 undergoes a double bond rearrangement which results in the single electron transfer to a dioxygen molecule which results in the homolysis of a bond and production of a superoxide radical.
Step 2. The radical species produced colligate to form the FMN-peroxo adduct. The generation of the excited C4a-peroxyflavin emitter originates from the fission of the O-O bond of an intermediate along the reaction mechanism. The intermediate formed in this step can undergo a competing dark decay via the scission of the C4a-O bond.
Step 3. The peroxo intermediate nucleophilically attacks the carbonyl carbon of the aldehyde substrate.
Step 4. The flavin C(4a)-peroxyhemiacetal adduct decomposes resulting in the production of dioxirane and the excited state of the C(4a)-hydroxyflavin intermediate which when that decays to ground state will emit blue-green light.
Step 5. The FMN-bound hydroxyl group initiates an intramolecular elimination of water, generating the product FMN.
Chemical components: bimolecular nucleophilic addition, colligation, intermediate terminated, overall product formed, rate-determining step, unimolecular elimination by the conjugate base, electron transfer, intermediate collapse, homolysis, overall reactant used, intramolecular rearrangement, intermediate formation, intramolecular elimination, proton transfer, bimolecular homolytic addition
References: Structure, Mechanism, and Mutation of Bacterial Luciferase. (PMID:25487767); Same Substrate, Many Reactions: Oxygen Activation in Flavoenzymes. (PMID:29323892); Crystal structure of the bacterial luciferase/flavin complex provides insight into the function of the beta subunit. (PMID:19435287); Identification and Characterization of a Catalytic Base in Bacterial Luciferase by Chemical Rescue of a Dark Mutant† (PMID:9402752)

Mechanism proposal 2 (rating 3 of 3): This mechanism follows the Baeyer-Villiger mechanism which follows that once the FMN-peroxo adduct is formed it can nucleophilically attack the aldehyde substrate forming an intermediate which will on collapse transfer a hydride to the 2nd oxygen of the peroxo adduct resulting in the cleavage of the peroxide bond. This forms the excited state of the C(4a)−hydroxyflavin intermediate, which emits blue-green light to return to the ground-state species. The FMN-bound hydroxyl will initiate an intramolecular elimination and result in the release of water and the production of FMN.
Step 1. FMNH2 undergoes a double bond rearrangement which results in the single electron transfer to a dioxygen molecule which results in the homolysis of a bond and production of a superoxide radical.
Step 2. The radical species produced colligate to form the FMN-peroxo adduct. The generation of the excited C4a-peroxyflavin emitter originates from the fission of the O-O bond of an intermediate along the reaction mechanism. The intermediate formed in this step can undergo a competing dark decay via the scission of the C4a-O bond.
Step 3. The peroxo intermediate nucleophilically attacks the carbonyl carbon of the aldehyde substrate.
Step 4. The intermediate formed undergoes a Baeyer-Villiger reaction which involves the collapse of the oxyanion resulting in the intermediate transfering a hydride to oxygen which results in the cleavage of the peroxide bond. The hydroxyl leaving group bound to FMN will then accept a proton. The intermediate produced here is the excited state which's decay is concomittant with the emission of light.
Step 5. The FMN-bound hydroxyl will initiate an intramolecular elimination of water, generating the product FMN.
Chemical components: bimolecular nucleophilic addition, colligation, intermediate terminated, overall product formed, hydride transfer, unimolecular elimination by the conjugate base, electron transfer, intermediate collapse, homolysis, overall reactant used, intramolecular rearrangement, intermediate formation, intramolecular elimination, proton transfer, bimolecular homolytic addition
References: Structure, Mechanism, and Mutation of Bacterial Luciferase. (PMID:25487767); Same Substrate, Many Reactions: Oxygen Activation in Flavoenzymes. (PMID:29323892); Crystal structure of the bacterial luciferase/flavin complex provides insight into the function of the beta subunit. (PMID:19435287); Identification and Characterization of a Catalytic Base in Bacterial Luciferase by Chemical Rescue of a Dark Mutant† (PMID:9402752)

Mechanism proposal 3 (rating 3 of 3): This proposal represents a modified version of the chemically initiated electron exchange luminescence which predicts that the oxidation potential of the flavin should affect the rate of bioluminescence reaction and found to be so in experiments with substituted FMN analogues [PMID:8422349]. Here the FMN cofactor undergoes a double bond rearrangement that results in the single electron transfer from FMN to dioxygen and a proton transfer from an unidentified base to the dioxygen molecule.Then the FMN and dioxygen radical species undergo a colligation reaction to form the FMN-peroxo adduct. The carbonyl carbon of the aldehyde substrate deprotonates the peroxo-intermediate, which attacks the carbonyl carbon of the aldehyde substrate in a nucleophilic addition. FMN donates a single electron into the peroxo group, causing a homolysis of the O-O bond. His44 deprotonates the intermediate, causing the C-H bond to homolyse, with a single electron being donates to the oxygen radical and one onto the carbon of the cleaved C-H bond. The bound oxygen on the FMN deprotonates His44. The negatively charged oxygen on the intermediate initiates a single electron transfer from the intermediate to the FMN which then emits a photon. The FMN-bound hydroxyl group initiates an intramolecular elimination of water, generating the product FMN.
Step 1. FMN undergoes a double bond rearrangement that results in the single electron transfer from FMN to dioxygen and a proton transfer from an unidentified base to the dioxygen molecule.
Step 2. The FMN and dioxygen radical species undergo a colligation reaction to form the FMN-peroxo adduct. The generation of the excited 4a-hydroxyFMNH emitter originates from the fission of the O-O bond of an intermediate along the reaction mechanism. The intermediate formed in this step can undergo a competing dark decay via the scission of the C4a-O bond.
Step 3. The carbonyl carbon of the aldehyde substrate deprotonates the peroxo-intermediate, which attacks the carbonyl carbon of the aldehyde substrate in a nucleophilic addition.
Step 4. FMN donates a single electron into the peroxo group, causing a homolysis of the O-O bond.
Step 5. His44 deprotonates the intermediate, causing the C-H bond to homolyse, with a single electron being donates to the oxygen radical and one onto the carbon of the cleaved C-H bond.
Step 6. The bound oxygen on the FMN deprotonates His44. The negatively charged oxygen on the intermediate initiates a single electron transfer from the intermediate to the FMN which then emits a photon. The FMN intermediate formed in this step is the postulated excited state which decays to the flavin-4a-hydroxyde concomitant with emission of light [PMID:8422349].
Step 7. The FMN-bound hydroxyl group initiates an intramolecular elimination of water, generating the product FMN.
Chemical components: bimolecular nucleophilic addition, colligation, intermediate terminated, radical propagation, overall product formed, electron transfer, intermediate collapse, radical formation, homolysis, overall reactant used, intermediate formation, proton transfer, intramolecular elimination, radical termination
References: Crystal structure of the bacterial luciferase/flavin complex provides insight into the function of the beta subunit. (PMID:19435287); Functional Roles of Conserved Residues in the Unstructured Loop ofVibrio harveyiBacterial Luciferase† (PMID:11827516); Active Site Hydrophobicity Is Critical to the Bioluminescence Activity ofVibrio harveyiLuciferase† (PMID:16185065); Identification and Characterization of a Catalytic Base in Bacterial Luciferase by Chemical Rescue of a Dark Mutant† (PMID:9402752); Effects of Mutations of the αHis45 Residue ofVibrio harveyiLuciferase on the Yield and Reactivity of the Flavin Peroxide Intermediate† (PMID:10194361); Mechanism of bacterial bioluminescence: 4a,5-Dihydroflavin analogs as models for luciferase hydroperoxide intermediates and the effect of substituents at the 8-position of flavin on luciferase kinetics (PMID:8422349); Same Substrate, Many Reactions: Oxygen Activation in Flavoenzymes. (PMID:29323892)

Catalytic residues:
- Cys106 (Cys106 in PDB 1luc chain A, CATH 3.20.20.30): electrostatic stabiliser
- Asp113 (Asp113 in PDB 1luc chain A, CATH 3.20.20.30): electrostatic stabiliser, hydrogen bond acceptor
- Ser227 (Ser227 in PDB 1luc chain A, CATH 3.20.20.30): electrostatic stabiliser, hydrogen bond donor
- His44 (His44 in PDB 1luc chain A, CATH 3.20.20.30): activator, electrostatic stabiliser, hydrogen bond donor, proton acceptor, proton donor
- His45 (His45 in PDB 1luc chain A, CATH 3.20.20.30): electrostatic stabiliser, polar/non-polar interaction
